CreB-Phosphorylated DNA-binding transcriptional regulator (response regulator in two-component regulatory system with CreC, creB, UniProt P08368)

Organism: Escherichia coli K-12
Cofactors: Phosphate

Reactions it takes part in
creB + CreC sensory histidine kinase - phosphorylated => CreB-Phosphorylated DNA-binding transcriptional regulator

Function
Member of the two-component regulatory system CreC/CreB involved in catabolic regulation.